Curated chemical-gene interactions, Comparative Toxicogenomics Database
Organism: Cricetulus griseus

Interactions in context:
- the compound binds to and results in decreased activity of PAM protein (PMID 16704972)

Compound: ferric chloride (MeSH C024555)
